Relations of Homo sapiens KRT74 in Comparative Toxicogenomics Database, through Pathway Commons
Pathway Commons computed the links between genes from records about chemicals. Many just mean that two genes share a chemical or a treatment in the cited papers.

KRT74 has its expression controlled by ESR2 [PMID 20404318].
KRT74 is affected by 1-chloro-2,4-dinitrobenzene; 17beta-estradiol [PMID 20404318]; Arsenic [PMID 25304211]; aflatoxin B1 [PMID 27153756, 30157460]; benzo[a]pyrene [PMID 27901495]; bisphenol A [PMID 31601247].